A KEGG ortholog group

Functional classification
* KEGG Orthology (KO) > Not Included in Pathway or Brite > Unclassified: signaling and cellular processes > Signaling proteins

This ortholog is leucine-rich repeat LGI family member 2.
KEGG ortholog K25429
Symbol: LGI2

Genes in model organisms
* Homo sapiens (human): LGI2
* Mus musculus (house mouse): Lgi2
* Rattus norvegicus (rat): Lgi2
* Danio rerio (zebrafish): lgi2a

References
* Gu W et al. The LGI1 gene involved in lateral temporal lobe epilepsy belongs to a new subfamily of leucine-rich repeat proteins. FEBS Lett 519:71-6 (2002) PMID:12023020
* Favuzzi E et al. Distinct molecular programs regulate synapse specificity in cortical inhibitory circuits. Science 363:413-417 (2019) PMID:30679375
